Estradiol (part 16 of 36)
Homo sapiens, Comparative Toxicogenomics Database, MeSH D004958

- [Estradiol co-treated with TGFB1 protein] results in decreased expression of ESRRA mRNA (PMID 30165855)
- Fulvestrant inhibits the reaction [Estradiol results in decreased expression of ESRRA mRNA] (PMID 15968320)
- GPER1 protein promotes the reaction [Estradiol results in increased expression of ESRRA mRNA] (PMID 20211987)
- Pertussis Toxin inhibits the reaction [Estradiol results in increased expression of ESRRA mRNA] (PMID 20211987)
- [Estradiol co-treated with TGFB1 protein] results in decreased expression of ETFDH mRNA (PMID 30165855)
- [Estradiol co-treated with TGFB1 protein] results in increased expression of ETS1 mRNA (PMID 30165855)
- [Estradiol co-treated with Tetrachlorodibenzodioxin] results in decreased expression of ETS2 mRNA (PMID 19619570)
- IGF1R mutant form inhibits the reaction [Estradiol results in decreased expression of ETS2 mRNA] (PMID 23094148)
- [Estradiol co-treated with Progesterone] results in decreased expression of ETV1 mRNA (PMID 20660070)
- [Estradiol co-treated with TGFB1 protein] results in increased expression of ETV1 mRNA (PMID 30165855)
- [Estradiol co-treated with TGFB1 protein] results in increased expression of ETV4 mRNA (PMID 30165855)
- [Estradiol co-treated with Tetrachlorodibenzodioxin] results in decreased expression of ETV5 mRNA (PMID 19619570)
- [Estradiol co-treated with TGFB1 protein] results in increased expression of ETV5 mRNA (PMID 30165855)
- [Estradiol co-treated with TGFB1 protein] results in decreased expression of ETV7 mRNA (PMID 30165855)
- [Estradiol co-treated with TGFB1 protein] results in increased expression of EVA1A mRNA (PMID 30165855)
- [Estradiol co-treated with TGFB1 protein] results in decreased expression of EVA1C mRNA (PMID 30165855)
- [Estradiol co-treated with Progesterone] results in decreased expression of EVI2A mRNA (PMID 20660070)
- [Estradiol co-treated with TGFB1 protein] results in decreased expression of EXOC6 mRNA (PMID 30165855)
- [Estradiol co-treated with Bucladesine co-treated with Medroxyprogesterone Acetate] results in decreased expression of EYA1 mRNA (PMID 20823114)
- Estradiol promotes the reaction [KMT2C protein binds to EZH2 promoter] (PMID 25088689)
- Estradiol promotes the reaction [KMT2D protein binds to EZH2 promoter] (PMID 25088689)
- KMT2C mutant form inhibits the reaction [Estradiol results in increased expression of EZH2 mRNA] (PMID 25088689)
- KMT2D mutant form inhibits the reaction [Estradiol results in increased acetylation of EZH2 promoter] (PMID 25088689)
- KMT2D mutant form inhibits the reaction [Estradiol results in increased expression of EZH2 mRNA] (PMID 25088689)
- KMT2D mutant form inhibits the reaction [Estradiol results in increased methylation of EZH2 promoter] (PMID 25088689)
- [Estradiol co-treated with Progesterone] results in decreased expression of F13A1 mRNA (PMID 20660070)
- [Progesterone co-treated with Estradiol] results in decreased expression of F13A1 mRNA (PMID 17404688)
- [Estradiol co-treated with Progesterone] results in decreased expression of F2RL1 mRNA (PMID 20660070)
- [Estradiol co-treated with TGFB1 protein] results in increased expression of F2RL1 mRNA (PMID 30165855)
- [Estradiol co-treated with Progesterone] results in increased expression of F3 mRNA (PMID 20660070)
- [Estradiol co-treated with TGFB1 protein] results in increased expression of F3 mRNA (PMID 30165855)
- [Estradiol co-treated with Norethindrone Acetate] results in increased expression of F5 mRNA (PMID 22217510)
- [Estradiol co-treated with Norethindrone Acetate] results in decreased expression of F7 protein (PMID 17393018)
- [Estradiol co-treated with TGFB1 protein] results in decreased expression of FA2H mRNA (PMID 30165855)
- [alpha-Linolenic Acid co-treated with Estradiol] results in increased expression of FADS1 mRNA (PMID 19576517)
- [[alpha-Linolenic Acid co-treated with Estradiol] results in increased expression of FADS1 mRNA] which affects the abundance of Fatty Acids, Unsaturated (PMID 19576517)
- Fulvestrant inhibits the reaction [[alpha-Linolenic Acid co-treated with Estradiol] results in increased expression of FADS1 mRNA] (PMID 19576517)
- [Estradiol co-treated with Bucladesine co-treated with Medroxyprogesterone Acetate] results in decreased expression of FADS2 mRNA (PMID 20823114)
- [Progesterone co-treated with Estradiol] results in increased expression of FAIM mRNA (PMID 17404688)
- [Estradiol co-treated with Tetrachlorodibenzodioxin] results in increased expression of FAM110B mRNA (PMID 19619570)
- [Estradiol co-treated with TGFB1 protein] results in increased expression of FAM114A1 mRNA (PMID 30165855)
- [Estradiol co-treated with TGFB1 protein] results in decreased expression of FAM124A mRNA (PMID 30165855)
- [Estradiol co-treated with Tetrachlorodibenzodioxin] results in increased expression of FAM149A mRNA (PMID 19619570)
- [Estradiol co-treated with TGFB1 protein] results in increased expression of FAM149A mRNA (PMID 30165855)
- [Estradiol co-treated with TGFB1 protein] results in decreased expression of FAM151B mRNA (PMID 30165855)
- [Estradiol co-treated with TGFB1 protein] results in increased expression of FAM167A mRNA (PMID 30165855)
- [Estradiol co-treated with TGFB1 protein] results in increased expression of FAM171A1 mRNA (PMID 30165855)
- [Estradiol co-treated with TGFB1 protein] results in increased expression of FAM171A2 mRNA (PMID 30165855)
- [Estradiol co-treated with Progesterone] results in increased expression of FAM171B mRNA (PMID 20660070)
- [Raloxifene Hydrochloride co-treated with Estradiol] results in increased expression of FAM171B mRNA (PMID 21185374)
- [Estradiol co-treated with TGFB1 protein] results in decreased expression of FAM181B mRNA (PMID 30165855)
- [Estradiol co-treated with TGFB1 protein] results in increased expression of FAM210B mRNA (PMID 30165855)
- [Estradiol co-treated with TGFB1 protein] results in increased expression of FAM219A mRNA (PMID 30165855)
- [Estradiol co-treated with TGFB1 protein] results in decreased expression of FAM221A mRNA (PMID 30165855)
- [Estradiol co-treated with Norethindrone Acetate] results in increased expression of FAM53C mRNA (PMID 22217510)
- [Estradiol co-treated with TGFB1 protein] results in increased expression of FAM83A mRNA (PMID 30165855)
- [Estradiol co-treated with TGFB1 protein] results in decreased expression of FAM83E mRNA (PMID 30165855)
- [Estradiol co-treated with TGFB1 protein] results in decreased expression of FAM8A1 mRNA (PMID 30165855)
- [Estradiol co-treated with TGFB1 protein] results in decreased expression of FANCE mRNA (PMID 30165855)
- [Estradiol co-treated with TGFB1 protein] results in increased expression of FAP mRNA (PMID 30165855)
- Estradiol inhibits the reaction [afimoxifene results in increased expression of FARP1 mRNA] (PMID 16849584)
- Tamoxifen inhibits the reaction [[Tetradecanoylphorbol Acetate co-treated with Ionomycin co-treated with Estradiol] results in decreased expression of FASLG mRNA] (PMID 20529085)
- [Tetradecanoylphorbol Acetate co-treated with Ionomycin co-treated with Estradiol] results in decreased expression of FASLG mRNA (PMID 20529085)
- [Tetradecanoylphorbol Acetate co-treated with Ionomycin co-treated with Estradiol] results in decreased expression of FASLG protein (PMID 20529085)
- [Estradiol co-treated with TGFB1 protein] results in increased expression of FAT1 mRNA (PMID 30165855)
- 3,3'-diindolylmethane promotes the reaction [Estradiol results in decreased expression of FAU mRNA] (PMID 11179685)
- Tetrachlorodibenzodioxin promotes the reaction [Estradiol results in decreased expression of FAU mRNA] (PMID 11179685)
- [Estradiol co-treated with TGFB1 protein] results in decreased expression of FAXDC2 mRNA (PMID 30165855)
- [Estradiol co-treated with TGFB1 protein] results in increased expression of FBLIM1 mRNA (PMID 30165855)
- [Estradiol co-treated with TGFB1 protein] results in increased expression of FBLN5 mRNA (PMID 30165855)
- [Estradiol co-treated with TGFB1 protein] results in increased expression of FBLN7 mRNA (PMID 30165855)
- [Estradiol co-treated with Tetrachlorodibenzodioxin] results in increased expression of FBP1 mRNA (PMID 19619570)
- [Estradiol co-treated with Norethindrone Acetate] results in increased expression of FBXL13 mRNA (PMID 22217510)
- [Estradiol co-treated with Progesterone] results in decreased expression of FBXL7 mRNA (PMID 20660070)
- [Estradiol co-treated with TGFB1 protein] results in increased expression of FBXL7 mRNA (PMID 30165855)
- [Estradiol co-treated with Bucladesine co-treated with Medroxyprogesterone Acetate] results in increased expression of FBXO11 mRNA (PMID 20823114)
- NR3C2 protein promotes the reaction [[Progesterone co-treated with 8-Bromo Cyclic Adenosine Monophosphate co-treated with Estradiol] results in increased expression of FBXO32 mRNA] (PMID 23275455)
- [Progesterone co-treated with 8-Bromo Cyclic Adenosine Monophosphate co-treated with Estradiol] results in increased expression of FBXO32 mRNA (PMID 23275455)
- [Estradiol co-treated with TGFB1 protein] results in decreased expression of FBXO6 mRNA (PMID 30165855)
- [Estradiol co-treated with Bucladesine co-treated with Medroxyprogesterone Acetate] results in increased expression of FBXW5 mRNA (PMID 20823114)
- [Estradiol co-treated with TGFB1 protein] results in increased expression of FCRLA mRNA (PMID 30165855)
- [Estradiol co-treated with TGFB1 protein] results in decreased expression of FDXR mRNA (PMID 30165855)
- [Estradiol co-treated with Progesterone] results in decreased expression of FERMT1 mRNA (PMID 20660070)
- [Estradiol co-treated with TGFB1 protein] results in increased expression of FERMT1 mRNA (PMID 30165855)
- [Progesterone co-treated with Estradiol] results in decreased expression of FERMT1 mRNA (PMID 17404688)
- [Progesterone co-treated with Estradiol] results in increased expression of FGA mRNA (PMID 17404688, 18692832)
- [Estradiol co-treated with Bucladesine co-treated with Medroxyprogesterone Acetate] results in decreased expression of FGD1 mRNA (PMID 20823114)
- [Estradiol co-treated with TGFB1 protein] results in decreased expression of FGD3 mRNA (PMID 30165855)
- [Estradiol co-treated with TGFB1 protein] results in decreased expression of FGF1 mRNA (PMID 30165855)
- [Arsenic co-treated with Estradiol] results in increased expression of FGF11 mRNA (PMID 33047385)
- [Estradiol co-treated with Norethindrone Acetate] results in increased expression of FGF13 mRNA (PMID 22217510)
- [Estradiol co-treated with Tetrachlorodibenzodioxin] results in increased expression of FGF13 mRNA (PMID 19619570)
- [Progesterone co-treated with Estradiol] results in increased expression of FGF13 mRNA (PMID 18692832)
- [Progesterone co-treated with Estradiol] results in decreased expression of FGF18 mRNA (PMID 17404688)
- [Progesterone co-treated with Estradiol] results in increased expression of FGF2 mRNA (PMID 18692832)
- [Estradiol co-treated with TGFB1 protein] results in increased expression of FGF5 mRNA (PMID 30165855)
- GDF9 protein promotes the reaction [FGF8 protein inhibits the reaction [FSHB protein results in increased abundance of Estradiol]] (PMID 22366471)
- [FGF9 protein co-treated with FSHB protein] affects the abundance of Estradiol (PMID 22798350)
- FGF9 protein inhibits the reaction [Bucladesine promotes the reaction [IGF1 protein results in increased abundance of Estradiol]] (PMID 22798350)
- FGF9 protein inhibits the reaction [Colforsin promotes the reaction [IGF1 protein results in increased abundance of Estradiol]] (PMID 22798350)
- FGF9 protein inhibits the reaction [[IGF1 protein co-treated with FSHB protein] results in increased abundance of Estradiol] (PMID 22798350)
- FGF9 protein inhibits the reaction [IGF1 protein results in increased abundance of Estradiol] (PMID 22798350)
- [Progesterone co-treated with Estradiol] results in decreased expression of FGF9 mRNA (PMID 17404688)
- [Estradiol co-treated with TGFB1 protein] results in decreased expression of FGFBP1 mRNA (PMID 30165855)
- [Estradiol co-treated with Progesterone] results in decreased expression of FGFR2 mRNA (PMID 20660070)
- [Estradiol co-treated with TGFB1 protein] results in decreased expression of FGFR3 mRNA (PMID 30165855)
- [Estradiol co-treated with Progesterone] results in increased expression of FGL1 mRNA (PMID 20660070)
- [Progesterone co-treated with Estradiol] results in increased expression of FGL2 mRNA (PMID 17404688)
- [Estradiol co-treated with Norethindrone Acetate] results in increased expression of FHIP2A mRNA (PMID 22217510)
- [Estradiol co-treated with Tetrachlorodibenzodioxin] results in decreased expression of FHL1 mRNA (PMID 19619570)
- Raloxifene Hydrochloride inhibits the reaction [Estradiol results in increased expression of FHL1 mRNA] (PMID 21185374)
- [Estradiol co-treated with Progesterone] results in decreased expression of FHL2 mRNA (PMID 20660070)
- [Estradiol co-treated with Tetrachlorodibenzodioxin] results in decreased expression of FHL2 mRNA (PMID 19619570)
- [Estradiol co-treated with TGFB1 protein] results in increased expression of FHL3 mRNA (PMID 30165855)
- [Estradiol co-treated with TGFB1 protein] results in increased expression of FHOD1 mRNA (PMID 30165855)
- [Estradiol co-treated with TGFB1 protein] results in increased expression of FHOD3 mRNA (PMID 30165855)
- [Estradiol co-treated with TGFB1 protein] results in increased expression of FIBCD1 mRNA (PMID 30165855)
- [Estradiol co-treated with TGFB1 protein] results in decreased expression of FIBIN mRNA (PMID 30165855)
- [Estradiol co-treated with Bucladesine co-treated with Medroxyprogesterone Acetate] results in decreased expression of FILIP1L mRNA (PMID 20823114)
- [Estradiol co-treated with Tetrachlorodibenzodioxin] results in decreased expression of FILIP1L mRNA (PMID 19619570)
- [Estradiol co-treated with TGFB1 protein] results in increased expression of FILIP1L mRNA (PMID 30165855)
- [Estradiol co-treated with Progesterone] results in decreased expression of FJX1 mRNA (PMID 20660070)
- [Progesterone co-treated with Estradiol] results in decreased expression of FJX1 mRNA (PMID 17404688)
- [Estradiol co-treated with TGFB1 protein] results in increased expression of FKBP1A mRNA (PMID 30165855)
- [Estradiol co-treated with TGFB1 protein] results in increased expression of FKBP1C mRNA (PMID 30165855)
- [Estradiol co-treated with Norethindrone Acetate] results in increased expression of FKBP5 mRNA (PMID 22217510)
- [Estradiol co-treated with Progesterone] results in increased expression of FKBP5 mRNA (PMID 20660070)
- Estradiol inhibits the reaction [Dexamethasone results in increased expression of FKBP5 mRNA] (PMID 23183181)
- [Progesterone co-treated with Estradiol] results in increased expression of FKBP5 mRNA (PMID 17404688)
- [Estradiol co-treated with TGFB1 protein] results in increased expression of FLG mRNA (PMID 30165855)
- [FLG gene mutant form affects the susceptibility to 2,4-dihydroxybenzophenone] which results in increased secretion of Estradiol (PMID 30245359)
- [FLG gene mutant form affects the susceptibility to 4-hydroxybenzophenone] which results in increased secretion of Estradiol (PMID 30245359)
- [FLG gene mutant form affects the susceptibility to bisphenol A] which results in increased secretion of Estradiol (PMID 30245359)
- [FLG gene mutant form affects the susceptibility to oxybenzone] which results in increased secretion of Estradiol (PMID 30245359)
- Fulvestrant inhibits the reaction [Estradiol results in decreased expression of FLG mRNA] (PMID 28701262)
- [Estradiol co-treated with TGFB1 protein] results in increased expression of FLI1 mRNA (PMID 30165855)
- [Estradiol co-treated with TGFB1 protein] results in increased expression of FLNA mRNA (PMID 30165855)
- [Estradiol co-treated with TGFB1 protein] results in increased expression of FLNB mRNA (PMID 30165855)
- [Estradiol co-treated with TGFB1 protein] results in increased expression of FLNC mRNA (PMID 30165855)
- [Estradiol co-treated with Norethindrone Acetate] results in increased expression of FLOT1 mRNA (PMID 22217510)
- [Estradiol co-treated with TGFB1 protein] results in decreased expression of FLOT2 mRNA (PMID 30165855)
- [Estradiol co-treated with TGFB1 protein] results in increased expression of FLRT2 mRNA (PMID 30165855)
- [Progesterone co-treated with Estradiol] results in decreased expression of FLRT2 mRNA (PMID 17404688)
- [Estradiol co-treated with TGFB1 protein] results in increased expression of FLRT3 mRNA (PMID 30165855)
- [Estradiol co-treated with TGFB1 protein] results in decreased expression of FLVCR2 mRNA (PMID 30165855)
- [Estradiol co-treated with TGFB1 protein] results in increased expression of FMNL3 mRNA (PMID 30165855)
- [Estradiol co-treated with TGFB1 protein] results in decreased expression of FMOD mRNA (PMID 30165855)
- [Arsenic co-treated with Estradiol] results in increased expression of FN1 protein (PMID 33047385)
- [Estradiol co-treated with Bucladesine co-treated with Medroxyprogesterone Acetate] results in decreased expression of FN1 mRNA (PMID 20823114)
- [Estradiol co-treated with Tetrachlorodibenzodioxin] results in decreased expression of FN1 mRNA (PMID 19619570)
- [Estradiol co-treated with TGFB1 protein] results in increased expression of FN1 mRNA (PMID 30165855)
- [Progesterone co-treated with Estradiol] results in decreased expression of FN1 mRNA (PMID 20226447)
- [Estradiol co-treated with TGFB1 protein] results in decreased expression of FN3K mRNA (PMID 30165855)
- [Estradiol co-treated with Progesterone] results in decreased expression of FNDC1 mRNA (PMID 20660070)
- [Estradiol co-treated with Tetrachlorodibenzodioxin] results in decreased expression of FNDC3B mRNA (PMID 19619570)
- [Estradiol co-treated with TGFB1 protein] results in increased expression of FNDC3B mRNA (PMID 30165855)
- [Estradiol co-treated with TGFB1 protein] results in increased expression of FNDC4 mRNA (PMID 30165855)
- [Estradiol co-treated with Progesterone] results in increased expression of FOLR1 mRNA (PMID 20660070)
- [Estradiol co-treated with Tetrachlorodibenzodioxin] results in increased expression of FOLR1 mRNA (PMID 19619570)
- [Estradiol co-treated with TGFB1 protein] results in decreased expression of FOLR1 mRNA (PMID 30165855)
- [Progesterone co-treated with Estradiol] results in decreased expression of FOLR1 mRNA (PMID 18692832)
- 2-(2-amino-3-methoxyphenyl)-4H-1-benzopyran-4-one inhibits the reaction [Estradiol results in increased expression of FOS mRNA] (PMID 15090535, 20875696)
- 2-(2-amino-3-methoxyphenyl)-4H-1-benzopyran-4-one inhibits the reaction [Estradiol results in increased expression of FOS protein] (PMID 25616260)
- AG 1879 inhibits the reaction [Estradiol results in increased expression of FOS protein] (PMID 15090535)
- alpha-naphthoflavone inhibits the reaction [Tetrachlorodibenzodioxin inhibits the reaction [Estradiol results in increased expression of FOS mRNA]] (PMID 10478842)
- Cycloheximide inhibits the reaction [Estradiol results in increased expression of FOS protein] (PMID 15090535)
- [Estradiol co-treated with Progesterone] results in increased expression of FOS mRNA (PMID 20660070)
- [Estradiol co-treated with Tetrachlorodibenzodioxin] results in decreased expression of FOS mRNA (PMID 19619570)
- [Estradiol co-treated with TGFB1 protein] results in decreased expression of FOS mRNA (PMID 30165855)
- Estradiol inhibits the reaction [Fulvestrant results in increased expression of FOS mRNA] (PMID 31646340)
- Estradiol promotes the reaction [FOS protein binds to MMP1 promoter] (PMID 17157789)
- Fulvestrant inhibits the reaction [Estradiol results in increased expression of FOS mRNA] (PMID 10478842, 20875696, 30682495)
- Fulvestrant inhibits the reaction [Estradiol results in increased expression of FOS protein] (PMID 25616260)
- GPER1 protein affects the reaction [Estradiol results in increased expression of FOS protein] (PMID 15090535)
- GPER1 protein promotes the reaction [Estradiol results in increased expression of FOS mRNA] (PMID 20875696)
- GPER1 protein promotes the reaction [Estradiol results in increased expression of FOS protein] (PMID 25616260)
- MAPK3 gene mutant form inhibits the reaction [Estradiol results in increased expression of FOS protein] (PMID 15090535)
- MEN1 protein inhibits the reaction [Estradiol results in increased expression of FOS mRNA] (PMID 15090535)
- Pertussis Toxin inhibits the reaction [Estradiol results in increased expression of FOS protein] (PMID 15090535)
- [Progesterone co-treated with Estradiol] results in decreased expression of FOS mRNA (PMID 18692832)
- RTKI cpd inhibits the reaction [Estradiol results in increased expression of FOS protein] (PMID 15090535, 25616260)
- Tetrachlorodibenzodioxin inhibits the reaction [Estradiol results in increased expression of FOS mRNA] (PMID 10478842, 10620335)
- TGFB3 protein inhibits the reaction [Estradiol results in increased expression of FOS mRNA] (PMID 26224478)
- [Estradiol co-treated with Progesterone] results in decreased expression of FOSB mRNA (PMID 20660070)
- [Estradiol co-treated with TGFB1 protein] results in decreased expression of FOXA1 mRNA (PMID 30165855)
- Fulvestrant inhibits the reaction [Estradiol results in decreased expression of FOXA1 mRNA] (PMID 31646340)
- [Estradiol co-treated with TGFB1 protein] results in decreased expression of FOXA2 mRNA (PMID 30165855)
- [Estradiol co-treated with TGFB1 protein] results in increased expression of FOXC2 mRNA (PMID 30165855)
- [Estradiol co-treated with TGFB1 protein] results in increased expression of FOXD1 mRNA (PMID 30165855)
- [Estradiol co-treated with TGFB1 protein] results in increased expression of FOXE1 mRNA (PMID 30165855)
- [Estradiol co-treated with TGFB1 protein] results in increased expression of FOXL1 mRNA (PMID 30165855)
- FOXM1 protein results in increased susceptibility to Estradiol (PMID 20208560)
- [Estradiol co-treated with TGFB1 protein] results in decreased expression of FOXN1 mRNA (PMID 30165855)
- [Estradiol co-treated with Bucladesine co-treated with Medroxyprogesterone Acetate co-treated with Azacitidine] results in increased expression of FOXO1 mRNA (PMID 20823114)
- [Estradiol co-treated with Bucladesine co-treated with Medroxyprogesterone Acetate] results in increased expression of FOXO1 mRNA (PMID 20823114)
- Estradiol inhibits the reaction [6-(4-chlorophenyl)imidazo(2,1-b)(1,3)thiazole-5-carbaldehyde O-(3,4-dichlorobenzyl)oxime inhibits the reaction [FOXO1 protein binds to G6PC1 promoter]] (PMID 21768169)
- Progesterone promotes the reaction [Estradiol inhibits the reaction [6-(4-chlorophenyl)imidazo(2,1-b)(1,3)thiazole-5-carbaldehyde O-(3,4-dichlorobenzyl)oxime inhibits the reaction [FOXO1 protein binds to G6PC1 promoter]]] (PMID 21768169)
- 2-(4-morpholinyl)-8-phenyl-4H-1-benzopyran-4-one inhibits the reaction [Estradiol affects the localization of FOXO3 protein] (PMID 26470790)
- Estradiol inhibits the reaction [Benzo(a)pyrene results in increased phosphorylation of FOXO3 protein] (PMID 24954032)
- Fulvestrant inhibits the reaction [Estradiol results in increased expression of FOXO3 mRNA] (PMID 30682495)
- GPER1 protein affects the reaction [Estradiol affects the localization of FOXO3 protein] (PMID 26470790)
- Okadaic Acid inhibits the reaction [Estradiol inhibits the reaction [Benzo(a)pyrene results in increased phosphorylation of FOXO3 protein]] (PMID 24954032)
- PIK 75 inhibits the reaction [Estradiol affects the localization of FOXO3 protein] (PMID 26470790)
- RTKI cpd inhibits the reaction [Estradiol affects the localization of FOXO3 protein] (PMID 26470790)
- [Estradiol co-treated with TGFB1 protein] results in decreased expression of FOXO6 mRNA (PMID 30165855)
- Estradiol inhibits the reaction [Vaccines, Virus-Like Particle results in decreased expression of FOXP3 protein] (PMID 20130130)
- [Progesterone co-treated with Estradiol] inhibits the reaction [Vaccines, Virus-Like Particle results in decreased expression of FOXP3 protein] (PMID 20130130)
- [Estradiol co-treated with TGFB1 protein] results in increased expression of FOXS1 mRNA (PMID 30165855)
- [Estradiol co-treated with TGFB1 protein] results in decreased expression of FRAS1 mRNA (PMID 30165855)
- [Estradiol co-treated with TGFB1 protein] results in decreased expression of FREM2 mRNA (PMID 30165855)
- [Estradiol co-treated with Tetrachlorodibenzodioxin] results in decreased expression of FRK mRNA (PMID 19619570)
- [Estradiol co-treated with Progesterone] results in decreased expression of FRMD3 mRNA (PMID 20660070)
- [Estradiol co-treated with TGFB1 protein] results in increased expression of FRMD4A mRNA (PMID 30165855)
- [Estradiol co-treated with Tetrachlorodibenzodioxin] results in increased expression of FRMD4B mRNA (PMID 19619570)
- [Estradiol co-treated with TGFB1 protein] results in increased expression of FRMD5 mRNA (PMID 30165855)
- [Estradiol co-treated with Progesterone] results in decreased expression of FRMD6 mRNA (PMID 20660070)
- [Estradiol co-treated with TGFB1 protein] results in increased expression of FRMD6 mRNA (PMID 30165855)
- [Estradiol co-treated with TGFB1 protein] results in decreased expression of FRRS1 mRNA (PMID 30165855)
- [Estradiol co-treated with Norethindrone Acetate] results in increased expression of FRY mRNA (PMID 22217510)
- [Estradiol co-treated with TGFB1 protein] results in increased expression of FRY mRNA (PMID 30165855)
- [Estradiol co-treated with TGFB1 protein] results in increased expression of FSCN1 mRNA (PMID 30165855)
- [Progesterone co-treated with Estradiol] results in decreased expression of FSCN1 mRNA (PMID 17404688)
- [Estradiol co-treated with Bucladesine co-treated with Medroxyprogesterone Acetate] results in increased expression of FSCN2 mRNA (PMID 20823114)
- [Estradiol co-treated with TGFB1 protein] results in increased expression of FSD1 mRNA (PMID 30165855)
- [Estradiol co-treated with TGFB1 protein] results in increased expression of FSD1L mRNA (PMID 30165855)
- 2-(4-morpholinyl)-8-phenyl-4H-1-benzopyran-4-one promotes the reaction [PHB1 protein inhibits the reaction [FSHB protein results in increased secretion of Estradiol]] (PMID 23254195)
- [2-chloro-5-nitrobenzanilide binds to and results in decreased activity of PPARG protein] inhibits the reaction [Bezafibrate promotes the reaction [TNF protein inhibits the reaction [FSHB protein results in increased secretion of Estradiol]]] (PMID 21734263)
- Bezafibrate promotes the reaction [TNF protein inhibits the reaction [FSHB protein results in increased secretion of Estradiol]] (PMID 21734263)
- bisphenol A inhibits the reaction [FSHB results in increased secretion of Estradiol] (PMID 20064783)
- Buserelin inhibits the reaction [Doxorubicin inhibits the reaction [FSHB protein results in increased chemical synthesis of Estradiol]] (PMID 17028438)
- Doxorubicin inhibits the reaction [FSHB protein results in increased chemical synthesis of Estradiol] (PMID 17028438)
- [Estradiol co-treated with Medroxyprogesterone] affects the expression of FSHB protein (PMID 16584521)
- finrozole inhibits the reaction [FSHB protein results in increased secretion of Estradiol] (PMID 15781295)
- [FSHB protein co-treated with testosterone enanthate] results in increased abundance of Estradiol (PMID 8263139)
- [FSHB protein co-treated with Testosterone] results in increased chemical synthesis of Estradiol (PMID 18535249)
- FSHB protein results in increased abundance of Estradiol (PMID 19081562, 19501113)
- FSHB protein results in increased chemical synthesis of Estradiol (PMID 17028438)
- FSHB protein results in increased secretion of Estradiol (PMID 15781295, 21734263, 23254195)
- [IGF1 protein co-treated with FSHB protein] results in increased abundance of Estradiol (PMID 22798350)
- mono-(2-ethylhexyl)phthalate inhibits the reaction [FSHB protein results in increased abundance of Estradiol] (PMID 19501113)
- N-(2-(4-bromocinnamylamino)ethyl)-5-isoquinolinesulfonamide inhibits the reaction [[FSHB protein co-treated with Testosterone] results in increased chemical synthesis of Estradiol] (PMID 18535249)
- PHB1 protein inhibits the reaction [FSHB protein results in increased secretion of Estradiol] (PMID 23254195)
- T-2 Toxin inhibits the reaction [FSHB protein results in increased secretion of Estradiol] (PMID 30951242)
- TGFB1 protein inhibits the reaction [FSHB protein results in increased secretion of Estradiol] (PMID 18635743)
- TNF protein inhibits the reaction [FSHB protein results in increased secretion of Estradiol] (PMID 21734263)
- Estradiol inhibits the reaction [Fulvestrant results in increased expression of FST mRNA] (PMID 31646340)
- Fulvestrant inhibits the reaction [Estradiol results in increased expression of FST mRNA] (PMID 31646340)
- [Estradiol co-treated with TGFB1 protein] results in increased expression of FSTL1 mRNA (PMID 30165855)
- [Estradiol co-treated with TGFB1 protein] results in increased expression of FSTL3 mRNA (PMID 30165855)
- Tetrachlorodibenzodioxin promotes the reaction [Estradiol results in decreased expression of FTH1 mRNA] (PMID 11179685)
- [Estradiol co-treated with TGFB1 protein] results in decreased expression of FTL mRNA (PMID 30165855)
- [Estradiol co-treated with TGFB1 protein] results in increased expression of FTSJ1 mRNA (PMID 30165855)
- [Estradiol co-treated with TGFB1 protein] results in decreased expression of FUCA1 mRNA (PMID 30165855)
- [Estradiol co-treated with TGFB1 protein] results in increased expression of FURIN mRNA (PMID 30165855)
- [Estradiol co-treated with TGFB1 protein] results in decreased expression of FUT3 mRNA (PMID 30165855)
